A KEGG ortholog group

Reactions catalysed:
- (-)-Epiafzelechin + 2 NADP+ <=> Pelargonidin + 2 NADPH + H+ (R06541)
- (-)-Epicatechin + 2 NADP+ <=> Cyanidin + 2 NADPH + H+ (R06542)
- (-)-Epigallocatechin + 2 NADP+ <=> Delphinidin + 2 NADPH + H+ (R06543)
- (2R,3R)-Flavan-3-ol + 2 NAD+ <=> Anthocyanidin with a 3-hydroxy group + 2 NADH + H+ (R07351)
- (2R,3R)-Flavan-3-ol + 2 NADP+ <=> Anthocyanidin with a 3-hydroxy group + 2 NADPH + H+ (R07352)

Pathways:
- Flavonoid biosynthesis (map00941)
- Metabolic pathways (map01100)
- Biosynthesis of secondary metabolites (map01110)

Functional classification:
- Enzymes > 1. Oxidoreductases > 1.3  Acting on the CH-CH group of donors > 1.3.1  With NAD+ or NADP+ as acceptor > 1.3.1.77  this ortholog [(2R,3R)-flavan-3-ol-forming]

The ortholog described above: anthocyanidin reductase
KEGG ortholog K08695
Symbol: ANR
EC: 1.3.1.77

Genes in model organisms:
- Arabidopsis thaliana (thale cress): BAN
- Oryza sativa japonica (Japanese rice): 4337098, 4337100, 4337101, 4337102

Cross-references:
- GO: 0033729

References:
- Xie DY et al. Role of anthocyanidin reductase, encoded by BANYULS in plant flavonoid biosynthesis. Science 299:396-9 (2003) doi:10.1126/science.1078540
